CDP-D-glucose (cpd40035) in ModelSEED biochemistry

formula C15H23N3O16P2, charge -2; SMILES Nc1ccn([C@@H]2O[C@H](COP(=O)([O-])OP(=O)([O-])OC3O[C@H](CO)[C@@H](O)[C@H](O)[C@H]3O)[C@@H](O)[C@H]2O)c(=O)n1; InChIKey CGPHZDRCVSLMCF-RDKQLNKOSA-L

Synonyms: cytidine 5'-[3-(D-glucopyranosyl)diphosphate]

ChEBI 58660

Formed in:
- CTP + H+ + Glucose-1-phosphate <=> PPi + CDP-D-glucose (rxn49194)
Consumed in:
- CDP-D-glucose => H2O + CDP-4-dehydro-6-deoxy-D-glucose (rxn49121)